Iron-sulfur cluster biosynthesis in Clostridium botulinum (strain Hall / ATCC 3502 / NCTC 13319 / Type A)

Class: Cofactor biosynthesis

Member: Cysteine desulfurase IscS, gene iscS (CBO2568), UniProt A5I4Z9, EC 2.8.1.7
  (sulfur carrier)-H + L-cysteine = (sulfur carrier)-SH + L-alanine [RHEA:43892]
  Cofactors: pyridoxal 5'-phosphate
  Location: Cytoplasm
  Evidence for the pathway: by sequence model
